# selenocysteine lyase
KEGG ortholog K01763
Symbol: SCLY
EC: 4.4.1.16

## Reactions catalysed
- L-Selenocysteine + Reduced acceptor <=> Hydrogen selenide + L-Alanine + Acceptor (R03599)

## Pathways
- Selenocompound metabolism (map00450)
- Metabolic pathways (map01100)

## Functional classification
- Enzymes > 4. Lyases > 4.4  Carbon-sulfur lyases > 4.4.1  Carbon-sulfur lyases (only sub-subclass identified to date) > 4.4.1.16  selenocysteine lyase

## Genes in model organisms
- Homo sapiens (human): SCLY
- Mus musculus (house mouse): Scly
- Caenorhabditis elegans (nematode): scly-1
- Rattus norvegicus (rat): Scly
- Danio rerio (zebrafish): scly

## Cross-references
- GO: 0009000

## References
- Mihara H et al. cDNA cloning, purification, and characterization of mouse liver selenocysteine lyase. Candidate for selenium delivery protein in selenoprotein synthesis. J Biol Chem 275:6195-200 (2000) doi:10.1074/jbc.275.9.6195
